EC 3.3.2.10: soluble epoxide hydrolase (BRENDA) (part 1 of 26)
MetaCyc pathways: 2-methylpropene degradation; arachidonate metabolites biosynthesis; cutin biosynthesis; docosahexaenoate metabolites biosynthesis; icosapentaenoate metabolites biosynthesis; linoleate metabolites biosynthesis; maresin biosynthesis; poly-hydroxy fatty acids biosynthesis
KEGG pathways: Arachidonic acid metabolism; Chloroalkane and chloroalkene degradation; Linoleic acid metabolism; Microbial metabolism in diverse environments
BRENDA pathways: arachidonic acid metabolism

Protein:
- Homo sapiens, Macaca mulatta, Mus musculus, Oryctolagus cuniculus, Rattus norvegicus, Cavia porcellus, Glycine max, Aspergillus niger, cress, Solanum tuberosum, Pseudomonas sp., Pseudomonas sp. BZS21, Brassica napus, Agrobacterium tumefaciens, Agrobacterium tumefaciens AD1, Euphorbia lagascae, Arabidopsis thaliana, Equus caballus, Mesocricetus auratus, Oncorhynchus mykiss, Oryzias latipes, Pimephales promelas, Stenotomus chrysops, Sus scrofa, Priestia megaterium, Priestia megaterium ECU1001, Gallus gallus, Caulobacter vibrioides, Canis lupus, Felis catus, Bos taurus, Mammalia, Canis lupus familiaris, Xenopus laevis, Danio rerio [Wixtrom 1985, Ota 1980, Waechter 1982, Wang 1982, Gill 1983, Meijer 1988, Wixtrom 1988, Schladt 1988a, Schladt 1988b, Miki 1989, Arand 1996, Pinot 1995, Blee 1992, Morisseau 1999, Chang 1991, Halarnkar 1992, Dietze 1990, Morisseau 2000, Thomas 1990, Summerer 2002, Li 2003, Bellevik 2002a, Nardini 2001, Reetz 2004, Edqvist 2003]
- further papers [Bellevik 2002b, Monfort 2004, Yu 2004, Jones 2005, Morisseau 2005, Morisseau 1998, Tran 2005, Lacourciere 1994, Dietze 1993a, Mullen 1999, Haeggstroem 1986, Enayetallah 2006b, McElroy 2003, Stapleton 1994, Cronin 2003, Newman 2005, Draper 1999, Gong 2003, Enayetallah 2006c, Wolf 2006, Labitzke 2007, Kim 2007a, Hwang 2008, Seubert 2006, Chiappe 2007]
- further papers [Sura 2008, Hwang 2007, Kim 2007b, Ai 2007, Motoki 2008, Decker 2009, Anandan 2009, Xie 2009, Liu 2009a, Parrish 2009, Olearczyk 2009, Gross 2009, Burdon 2008, Keserue 2008, Li 2008, EnayetAllah 2008, Ulu 2008, Revermann 2009, Rawal 2009, Fife 2008, Monti 2008, Morisseau 2008, Shi 2008, Inceoglu 2008, Ai 2009]
- further papers [Gschwendtner 2008, Lee 2008, Qiu 2011, Revermann 2010b, Oguro 2009b, Tsai 2010, Falck 2009, Liu 2009b, Nayeem 2010, Zhang 2010, Cronin 2011, Kim 2011, Hwang 2011, Nayeem 2011, De Taeye 2010, Qamar 2011, Sun 2014, Wang 2013, Gupta 2012, Purba 2014, Thalji 2013, Pecic 2013, Burmistrov 2014, Shihadih 2015, Hung 2015]
- further papers [Chen 2014, la Buscato 2012, Lee 2014, Lee 2012, Zhang 2013, Froemel 2012]
- AD1; Agrobacterium tumefaciens, Agrobacterium tumefaciens AD1 [Rink 2000]
- C12; Corynebacterium sp., Corynebacterium sp. C12 [Misawa 1998]
- ENU4; Mus musculus, Mus musculus ENU4 [Nourooz-Zadeh 1992]
- NIH Swiss mice; Mus musculus [Mullen 1999]
- Swiss Webster mice; Mus musculus [Dietze 1991, Dietze 1993a, Dietze 1993b]
- Thale cress; Arabidopsis thaliana [Morisseau 2000]
- baboon; Papio sp. [Newman 2005]
- bifunctional epoxide hydrolase/phosphatase; Homo sapiens [Enayetallah 2006a]
- cell culture; no activity in Trichoplusia ni [Stapleton 1994]
- gene EPHX2; Homo sapiens [Srivastava 2004]
- gene EPXH2; Homo sapiens [Newman 2003]
- male C75BL/6 mice; Mus musculus [Schmelzer 2005]
- male F344 rats; Rattus norvegicus [Draper 1999]
- male Sprague-Dawley; Rattus norvegicus [DuTeaux 2004]
- male Swiss Webster mice; Mus musculus [Draper 1999]
- male spontaneously hypertensive rats and normotensive Wistar-Kyoto rats; Rattus norvegicus [Yu 2000]
- multiple isozymes; Zea mays [Newman 2005]
- multiple isozymes, constitutive and inducible; Ananas comosus, Apium graveolens, Arabidopsis thaliana, Brassica napus, Citrus jambhiri, Euphorbia lagascae, Glycine max, Malus pumila, Oryza sativa, Ricinus communis, Solanum tuberosum, Spinacia oleracea, Triticum aestivum, Vicia sativa [Newman 2005]
- multiple isozymes, constitutive and infection-induced; Nicotiana tabacum [Newman 2005]
- spontaneously hypertensive rats; Rattus norvegicus [Koeners 2011]
- spontaneously hypertensive, SHR, rats and Wistar Kyoto, WKY, rats; Rattus norvegicus [Sellers 2005]
- stroke-prone spontaneously hypertensive rat; Rattus norvegicus [Corenblum 2008]
- untreated and clofibrate-treated animals; Mus musculus [Prestwich 1985, Meijer 1985b, Hammock 1986]
- untreated and clofibrate-treated male C57B1/6 animals; Mus musculus [Meijer 1985a]
- B2MWN2, B2MWN3; Strongylocentrotus purpuratus [Harris 2008]
- ephx1 (Q7ZVB4); Danio rerio [Woo 2012b]

References:
[Wixtrom 1985] Wixtrom, R.N.; Hammock, B.D. Membrane-bound and soluble-fraction epoxide hydrolases (1985), Biochem. Pharmacol. Toxicol., 1, 1-93.
[Ota 1980] Ota, K.; Hammock, B.D. Cytosolic and microsomal epoxide hydrolases: differential properties in mammalian liver (1980), Science, 207, 1479-1481.
[Waechter 1982] Waechter, F.; Merdes, M.; Bieri, F.; Staeubli, W.; Bentley, P. Purification and characterization of a soluble epoxide hydrolase from rabbit liver (1982), Eur. J. Biochem., 125, 457-461.
[Wang 1982] Wang, P.; Meijer, J.; Guengerich, F.P. Purification of human liver cytosolic epoxide hydrolase and comparison to the microsomal enzyme (1982), Biochemistry, 21, 5769-5776.
[Gill 1983] Gill, S.S. Purification of mouse liver cytosolic epoxide hydrolase (1983), Biochem. Biophys. Res. Commun., 112, 763-769.
[Meijer 1985a] Meijer, J.; Depierre, J.W. Properties of cytosolic epoxide hydrolase purified from the liver of untreated and clofibrate-treated mice. Purification procedure and physiochemical characterization of the pure enzymes (1985), Eur. J. Biochem., 148, 421-430.
[Prestwich 1985] Prestwich, G.D.; Hammock, B.D. Rapid purification of cytosolic epoxide hydrolase from normal and clofibrate-treated animals by affinity chromatography (1985), Proc. Natl. Acad. Sci. USA, 82, 1663-1667.
[Meijer 1985b] Meijer, J.; Depierre, J.W. Properties of cytosolic epoxide hydrolase purified from the liver of untreated and clofibrate-treated mice. Characterization of optimal assay conditions, substrate specificity and effects of modulators on the catalytic activity (1985), Eur. J. Biochem., 150, 7-16.
[Hammock 1986] Hammock, B.D.; Prestwich, G.D.; Loury, D.N.; Cheung, P.Y.K.; Eng, W.S.; Park, S.K.; Moody, D.E.; Silva, M.H.; Wixtrom, R.N. Comparison of crude and affinity purified cytosolic epoxide hydrolases from hepatic tissue of control and clofibrate-fed mice (1986), Arch. Biochem. Biophys., 244, 292-309.
[Meijer 1988] Meijer, J.; DePierre, J.W. Cytosolic epoxide hydrolase (1988), Chem. Biol. Interact., 64, 207-249.
[Wixtrom 1988] Wixtrom, R.N.; Silva, M.H.; Hammock, B.D. Affinity purification of cytosolic epoxide hydrolase using derivatized epoxy-activated Sepharose gels (1988), Anal. Biochem., 169, 71-80.
[Schladt 1988a] Schladt, L.; Hartman, R.; Woerner, W.; Thomas, H.; Oesch, F. Purification and characterization of rat-liver cytosolic epoxide hydrolase (1988), Eur. J. Biochem., 176, 31-37.
[Schladt 1988b] Schladt, L.; Thomas, H.; Hartmann, R.; Oesch, F. Human liver cytosolic epoxide hydrolases (1988), Eur. J. Biochem., 176, 715-723.
[Miki 1989] Miki, I.; Shimizu, T.; Seyama, Y.; Kitamura, S.; Yamaguchi, K.; Sano, H.; Ueno, H.; Hiratsuka, A.; Watanabe, T. Enzymic conversion of 11,12-leukotriene A4 to 11,12-dihydroxy-5,14-cis-7,9-trans-eicosatetraenoic acid. Purification of an epoxide hydrolase from the guinea pig liver cytosol (1989), J. Biol. Chem., 264, 5799-5805.
[Arand 1996] Arand, M.; Wagner, H.; Oesch, F. Asp333, Asp495, and His523 form the catalytic triad of rat soluble epoxide hydrolase (1996), J. Biol. Chem., 271, 4223-4229.
[Pinot 1995] Pinot, F.; Grant, D.F.; Beetham, J.K.; Parker, A.G.; Borhan, B.; Landt, S.; Jones, A.D.; Hammock, B.D. Molecular and biochemical evidence for the involvement of the Asp-333-His-523 pair in the catalytic mechanism of soluble epoxide hydrolase (1995), J. Biol. Chem., 270, 7968-7974.
[Blee 1992] Blee, E.; Schuber, F. Occurence of fatty acid epoxide hydrolases in soybean (Glycine max) (1992), Biochem. J., 282, 711-714.
[Morisseau 1999] Morisseau, C.; Archelas, A.; Guitton, C.; Faucher, D.; Furstoss, R.; Baratti, J.C. Purification and characterization of a highly enantioselective epoxide hydrolase from Aspergillus niger (1999), Eur. J. Biochem., 263, 386-395.
[Misawa 1998] Misawa, E.; Chan Kwo Chion, C.K.C.; Archer, I.V.; Woodland, M.P.; Zhou, N.Z.; Carter, S.F.; Widdowson, D.A.; Leak, D.J. Characterisation of a catabolic epoxide hydrolase from a Corynebacterium sp. (1998), Eur. J. Biochem., 253, 173-183.
[Chang 1991] Chang, C.; Gill, S.S. Purification and characterization of an epoxide hydrolase from the peroxisomal fraction of mouse liver (1991), Arch. Biochem. Biophys., 285, 276-284.
[Halarnkar 1992] Halarnkar, P.P.; Nourooz-Zadeh, J.; Kuwano, E.; Jones, A.D.; Hammock, B.D. Formation of cyclic products from the diepoxide of long-chain fatty esters by cytosolic epoxide hydrolase (1992), Arch. Biochem. Biophys., 294, 586-593.
[Nourooz-Zadeh 1992] Nourooz-Zadeh, J.; Winder, B.S.; Dietze, E.C.; Giometti, C.S.; Tollaksen, S.L.; Hammock, B.D. Biochemical characterization of a variant form of cytosolic epoxide hydrolase induced by parental exposure to N-ethyl-N-nitrosurea (1992), Comp. Biochem. Physiol. C, 103, 207-214.
[Dietze 1990] Dietze, E.C.; Magdalou, J.; Hammock, B.D. Human and murine cytosolic epoxide hydrolase: Physical and structural properties (1990), Int. J. Biochem., 22, 461-470.
[Morisseau 2000] Morisseau, C.; Beetham, J.K.; Pinot, F.; Debernard, S.; Newman, J.W.; Hammock, B.D. Cress and potato soluble epoxide hydrolases: purification, biochemical characterization, and comparison to mammalian enzymes (2000), Arch. Biochem. Biophys., 378, 321-332.
[Thomas 1990] Thomas, H.; Schladt, L.; Doehmer, J.; Knehr, M.; Oesch, F. Rat and human liver cytosolic epoxide hydrolases: evidence for multiple forms at the level of protein and mRNA (1990), Environ. Health Perspect., 88, 49-55.
[Summerer 2002] Summerer, S.; Hanano, A.; Utsumi, S.; Arand, M.; Schuber, F.; Blee, E. Stereochemical features of the hydrolysis of 9,10-epoxystearic acid catalysed by plant and mammalian epoxide hydrolases (2002), Biochem. J., 366, 471-480.
[Rink 2000] Rink, R.; Kingma, J.; Lutje Spelberg, J.H.; Janssen, D.B. Tyrosine residues serve as proton donor in the catalytic mechanism of epoxide hydrolase from Agrobacterium radiobacter (2000), Biochemistry, 39, 5600-5613.
[Li 2003] Li, C.; Liu, Q.; Song, X.; Ding, D.; Ji, A.; Qu, Y. Epoxide hydrolase-catalyzed resolution of ethyl 3-phenylglycidate using whole cells of Pseudomonas sp (2003), Biotechnol. Lett., 25, 2113-2116.
[Bellevik 2002a] Bellevik, S.; Zhang, J.; Meijer, J. Brassica napus soluble epoxide hydrolase (BNSEH1) (2002), Eur. J. Biochem., 269, 5295-5302.
[Nardini 2001] Nardini, M.; Rink, R.; Janssen, D.B.; Dijkstra, B.W. Structure and mechanism of the epoxide hydrolase from Agrobacterium radiobacter AD1 (2001), J. Mol. Catal. B, 11, 1035-1042.
[Reetz 2004] Reetz, M.T.; Torre, C.; Eipper, A.; Lohmer, R.; Hermes, M.; Brunner, B.; Maichele, A.; Bocola, M.; Arand, M.; Cronin, A.; Genzel, Y.; Archelas, A.; Furstoss, R. Enhancing the enantioselectivity of an epoxide hydrolase by directed evolution (2004), Org. Lett., 6, 177-180.
[Edqvist 2003] Edqvist, J.; Farbos, I. A germination-specific epoxide hydrolase from Euphorbia lagascae (2003), Planta, 216, 403-412.
[Newman 2003] Newman, J.W.; Morisseau, C.; Harris, T.R.; Hammock, B.D. The soluble epoxide hydrolase encoded by EPXH2 is a bifunctional enzyme with novel lipid phosphate phosphatase activity (2003), Proc. Natl. Acad. Sci. USA, 100, 1558-1563.
[Bellevik 2002b] Bellevik, S.; Summerer, S.; Meijer, J. Overexpression of Arabidopsis thaliana soluble epoxide hydrolase 1 in Pichia pastoris and characterisation of the recombinant enzyme (2002), Protein Expr. Purif., 26, 65-70.
[Monfort 2004] Monfort, N.; Archelas, A.; Furstoss, R. Enzymatic transformations. Part 55: Highly productive epoxide hydrolase catalyzed resolution of an azole antifungal key synthon (2004), Tetrahedron, 60, 601-605.
[DuTeaux 2004] DuTeaux, S.B.; Newman, J.W.; Morisseau, C.; Fairbairn, E.A.; Jelks, K.; Hammock, B.D.; Miller, M.G. Epoxide hydrolases in the rat epididymis: possible roles in xenobiotic and endogenous fatty acid metabolism (2004), Toxicol. Sci., 78, 187-195.
[Yu 2004] Yu, Z.; Davis, B.B.; Morisseau, C.; Hammock, B.D.; Olson, J.L.; Kroetz, D.L.; Weiss, R.H. Vascular localization of soluble epoxide hydrolase in the human kidney (2004), Am. J. Physiol., 286, F720-726.
[Jones 2005] Jones, P.D.; Wolf, N.M.; Morisseau, C.; Whetstone, P.; Hock, B.; Hammock, B.D. Fluorescent substrates for soluble epoxide hydrolase and application to inhibition studies (2005), Anal. Biochem., 343, 66-75.
[Morisseau 2005] Morisseau, C.; Hammock, B.D. Epoxide hydrolases: mechanisms, inhibitor designs, and biological roles (2005), Annu. Rev. Pharmacol. Toxicol., 45, 311-333.
[Morisseau 1998] Morisseau, C.; Du, G.; Newman, J.W.; Hammock, B.D. Mechanism of mammalian soluble epoxide hydrolase inhibition by chalcone oxide derivatives (1998), Arch. Biochem. Biophys., 356, 214-228.
[Srivastava 2004] Srivastava, P.K.; Sharma, V.K.; Kalonia, D.S.; Grant, D.F. Polymorphisms in human soluble epoxide hydrolase: effects on enzyme activity, enzyme stability, and quarternary structure (2004), Arch. Biochem. Biophys., 427, 164-169.
[Enayetallah 2006a] Enayetallah, A.E.; Grant, D.F. Effects of human soluble epoxide hydrolase polymorphisms on isoprenoid phosphate hydrolysis (2006), Biochem. Biophys. Res. Commun., 341, 254-260.
[Dietze 1991] Dietze, E.C.; Kuwano, E.; Casa, J.; Hammock, B.D. Inhibition of cytosolic epoxide hydrolase by trans-3-phenylglycidols (1991), Biochem. Pharmacol., 42, 1163-1175.
[Tran 2005] Tran, K.L.; Aronov, P.A.; Tanaka, H.; Newman, J.W.; Hammock, B.D.; Morisseau, C. Lipid sulfates and sulfonates are allosteric competitive inhibitors of the N-terminal phosphatase activity of the mammalian soluble poxide hydrolase (2005), Biochemistry, 44, 12179-12187.
[Lacourciere 1994] Lacourciere, G.M.; Armstrong, R.N. Microsomal ans soluble epoxide hydrolases are members of the same family of C-X bond hydrolase enzymes (1994), Chem. Res. Toxicol., 7, 121-124.
[Yu 2000] Yu, Z.; Xu, F.; Huse, L.M.; Morisseau, C.; Draper, A.J.; Newman, J.W.; Parker, C.; Graham, L.; Engler, M.M.; Hammock, B.D.; Zeldin, D.C.; Kroetz, D.L. Soluble epoxide hydrolase regulates hydrolysis of vasoactive epoxyeicosatrienoic acids (2000), Circ. Res., 87, 992-998.
[Dietze 1993a] Dietze, E.C.; Stephens, J.; Magdalou, J.; Bender, D.M.; Moyer, M.; Fowler, B.; Hammock, B.D. Inhibition of human and murine cytosolic epoxide hydrolase by group-selective reagents (1993), Comp. Biochem. Physiol. B, 104, 299-308.
[Sellers 2005] Sellers, K.W.; Sun, C.; Diez-Freire, C.; Waki, H.; Morisseau, C.; Falck, J.R.; Hammock, B.D.; Paton, J.F.; Raizada, M.K. Novel mechanism of brain soluble epoxide hydrolase-mediated blood pressure regulation in the spontaneously hypertensive rat (2005), FASEB J., 19, 626-628.
[Mullen 1999] Mullen, R.T.; Trelease, R.N.; Duerk, H.; Arand.M.; Hammock, B.D.; Oesch, F.; Grant, D.F. Differential subcellular localization of endogenous and transfected soluble epoxide hydrolase in mammalian cells: evidence for isozyme variants (1999), FEBS Lett., 445, 301-305.
[Dietze 1993b] Dietze, E.D.; Kuwano, E.; Hammock, B.D. The interaction of cytosolic epoxide hydrolase with chiral epoxides (1993), Int. J. Biochem., 25, 43-52.
[Haeggstroem 1986] Haeggstroem, J.; Meijer, J.; Radmark, O. Leukotriene A4. Enzymatic conversion into 5,6-dihydroxy-7,9,11,14-eicosatetraenoic acid by mouse liver cytosolic epoxide hydrolase (1986), J. Biol. Chem., 261, 6332-6337.
[Enayetallah 2006b] Enayetallah, A.E.; French, R.A.; Barber, M.; Grant, D.F. Cell-specific subcellular localization of soluble epoxide hydrolase in human tissues (2006), J. Histochem. Cytochem., 54, 329-335.
[McElroy 2003] McElroy, N.R.; Jurs, P.C. QSAR and classification of murine and human soluble epoxide hydrolase inhibition by urea-like compounds (2003), J. Med. Chem., 46, 1066-1080.
[Stapleton 1994] Stapleton, A.; Beetham, J.K.; Pinot, F.; Garbarino, J.E.; Rockhold, D.R.; Friedman, M.; Hammock, B.D.; Belknap, W.R. Cloning and expression of soluble epoxide hydrolase from potato (1994), Plant J., 6, 251-258.
[Cronin 2003] Cronin, A.; Mowbray, S.; Duerk, H.; Homburg, S.; Fleming, I.; Fisslthaler, B.; Oesch, F.; Arand, M. The N-terminal domain of mammalian soluble epoxide hydrolase is a phosphatase (2003), Proc. Natl. Acad. Sci. USA, 100, 1552-1557.
[Schmelzer 2005] Schmelzer, K.R.; Kubala, L.; Newman, J.W.; Kim, I.H.; Eiserich, J.P.; Hammock, B.D. Soluble epoxide hydrolase is a therapeutic target for acute inflammation (2005), Proc. Natl. Acad. Sci. USA, 102, 9772-9777.
[Newman 2005] Newman, J.W.; Morisseau, C.; Hammock, B.D. Epoxide hydrolases: their roles and interactions with lipid metabolism (2005), Prog. Lipid Res., 44, 1-51.
[Draper 1999] Draper, A.J.; Hammock, B.D. Inhibition of soluble and microsomal epoxide hydrolase by zinc and other metals (1999), Toxicol. Sci., 52, 26-32.
[Gong 2003] Gong, P.F.; Xu, J.H.; Tang, Y.F.; Wu, H.Y. Improved catalytic performance of Bacillus megaterium epoxide hydrolase in a medium containing Tween-80 (2003), Biotechnol. Prog., 19, 652-654.
[Enayetallah 2006c] Enayetallah, A.E.; French, R.A.; Grant, D.F. Distribution of soluble epoxide hydrolase, cytochrome P450 2C8, 2C9, and 2J2 in human malignant neoplasms (2006), J. Mol. Histol., 37, 133-141.
[Wolf 2006] Wolf, N.M.; Morisseau, C.; Jones, P.D.; Hock, B.; Hammock, B.D. Development of a high-throughput screen for soluble epoxide hydrolase inhibition (2006), Anal. Biochem., 355, 71-80.
[Labitzke 2007] Labitzke, E.M.; Diani-Moore, S.; Rifkind, A.B. Mitochondrial P450-dependent arachidonic acid metabolism by TCDD-induced hepatic CYP1A5; conversion of EETs to DHETs by mitochondrial soluble epoxide hydrolase (2007), Arch. Biochem. Biophys., 468, 70-81.
[Kim 2007a] Kim, I.H.; Nishi, K.; Tsai, H.J.; Bradford, T.; Koda, Y.; Watanabe, T.; Morisseau, C.; Blanchfield, J.; Toth, I.; Hammock, B.D. Design of bioavailable derivatives of 12-(3-adamantan-1-yl-ureido)dodecanoic acid, a potent inhibitor of the soluble epoxide hydrolase (2007), Bioorg. Med. Chem., 15, 312-323.
[Hwang 2008] Hwang, S.; Choi, C.Y.; Lee, E.Y. Enantioconvergent bioconversion of p-chlorostyrene oxide to (R)-p-chlorophenyl-1,2-ethandiol by the bacterial epoxide hydrolase of Caulobacter crescentus (2008), Biotechnol. Lett., 30, 1219-1225.
[Seubert 2006] Seubert, J.M.; Sinal, C.J.; Graves, J.; DeGraff, L.M.; Bradbury, J.A.; Lee, C.R.; Goralski, K.; Carey, M.A.; Luria, A.; Newman, J.W.; Hammock, B.D.; Falck, J.R.; Roberts, H.; Rockman, H.A.; Murphy, E.; Zeldin, D.C. Role of soluble epoxide hydrolase in postischemic recovery of heart contractile function (2006), Circ. Res., 99, 442-450.
[Chiappe 2007] Chiappe, C.; Leandri, E.; Hammock, B.D.; Morisseau, C. Effect of ionic liquids on epoxide hydrolase-catalyzed synthesis of chiral 1,2-diols (2007), Green Chem., 9, 162-168.
[Corenblum 2008] Corenblum, M.J.; Wise, V.E.; Georgi, K.; Hammock, B.D.; Doris, P.A.; Fornage, M. Altered soluble epoxide hydrolase gene expression and function and vascular disease risk in the stroke-prone spontaneously hypertensive rat (2008), Hypertension, 51, 567-573.
[Sura 2008] Sura, P.; Sura, R.; Enayetallah, A.E.; Grant, D.F. Distribution and expression of soluble epoxide hydrolase in human brain (2008), J. Histochem. Cytochem., 56, 551-559.
[Hwang 2007] Hwang, S.H.; Tsai, H.J.; Liu, J.Y.; Morisseau, C.; Hammock, B.D. Orally bioavailable potent soluble epoxide hydrolase inhibitors (2007), J. Med. Chem., 50, 3825-3840.
[Kim 2007b] Kim, I.H.; Tsai, H.J.; Nishi, K.; Kasagami, T.; Morisseau, C.; Hammock, B.D. 1,3-disubstituted ureas functionalized with ether groups are potent inhibitors of the soluble epoxide hydrolase with improved pharmacokinetic properties (2007), J. Med. Chem., 50, 5217-5226.
[Ai 2007] Ai, D.; Fu, Y.; Guo, D.; Tanaka, H.; Wang, N.; Tang, C.; Hammock, B.D.; Shyy, J.Y.; Zhu, Y. Angiotensin II up-regulates soluble epoxide hydrolase in vascular endothelium in vitro and in vivo (2007), Proc. Natl. Acad. Sci. USA, 104, 9018-9023.
[Motoki 2008] Motoki, A.; Merkel, M.J.; Packwood, W.H.; Cao, Z.; Liu, L.; Iliff, J.; Alkayed, N.J.; Van Winkle, D.M. Soluble epoxide hydrolase inhibition and gene deletion are protective against myocardial ischemia-reperfusion injury in vivo (2008), Am. J. Physiol. Heart Circ. Physiol., 295, H2128-H2134.
[Decker 2009] Decker, M.; Arand, M.; Cronin, A. Mammalian epoxide hydrolases in xenobiotic metabolism and signalling (2009), Arch. Toxicol., 83, 297-318.
[Anandan 2009] Anandan, S.K.; Do, Z.N.; Webb, H.K.; Patel, D.V.; Gless, R.D. Non-urea functionality as the primary pharmacophore in soluble epoxide hydrolase inhibitors (2009), Bioorg. Med. Chem. Lett., 19, 1066-1070.
[Xie 2009] Xie, Y.; Liu, Y.; Gong, G.; Smith, D.H.; Yan, F.; Rinderspacher, A.; Feng, Y.; Zhu, Z.; Li, X.; Deng, S.X.; Branden, L.; Vidovi?, D.; Chung, C.; Schuerer, S.; Morisseau, C.; Hammock, B.D.; Landry, D.W. Discovery of potent non-urea inhibitors of soluble epoxide hydrolase (2009), Bioorg. Med. Chem. Lett., 19, 2354-2359.
[Liu 2009a] Liu, J.Y.; Tsai, H.J.; Hwang, S.H.; Jones, P.D.; Morisseau, C.; Hammock, B.D. Pharmacokinetic optimization of four soluble epoxide hydrolase inhibitors for use in a murine model of inflammation (2009), Br. J. Pharmacol., 156, 284-296.
[Parrish 2009] Parrish, A.R.; Chen, G.; Burghardt, R.C.; Watanabe, T.; Morisseau, C.; Hammock, B.D. Attenuation of cisplatin nephrotoxicity by inhibition of soluble epoxide hydrolase (2009), Cell Biol. Toxicol., 25, 217-225.
[Olearczyk 2009] Olearczyk, J.J.; Quigley, J.E.; Mitchell, B.C.; Yamamoto, T.; Kim, I.H.; Newman, J.W.; Luria, A.; Hammock, B.D.; Imig, J.D. Administration of a substituted adamantyl urea inhibitor of soluble epoxide hydrolase protects the kidney from damage in hypertensive Goto-Kakizaki rats (2009), Clin. Sci., 116, 61-70.
[Gross 2009] Gross, G.J.; Nithipatikom, K. Soluble epoxide hydrolase: a new target for cardioprotection (2009), Curr. Opin. Investig. Drugs, 10, 253-258.
[Burdon 2008] Burdon, K.P.; Lehtinen, A.B.; Langefeld, C.D.; Carr, J.J.; Rich, S.S.; Freedman, B.I.; Herrington, D.; Bowden, D.W. Genetic analysis of the soluble epoxide hydrolase gene, EPHX2, in subclinical cardiovascular disease in the Diabetes Heart Study (2008), Diab. Vasc. Dis. Res., 5, 128-134.
[Harris 2008] Harris, T.R.; Aronov, P.A.; Hammock, B.D. Soluble epoxide hydrolase homologs in Strongylocentrotus purpuratus suggest a gene duplication event and subsequent divergence (2008), DNA Cell Biol., 27, 467-477.
[Keserue 2008] Keserue, B.; Barbosa-Sicard, E.; Popp, R.; Fisslthaler, B.; Dietrich, A.; Gudermann, T.; Hammock, B.D.; Falck, J.R.; Weissmann, N.; Busse, R.; Fleming, I. Epoxyeicosatrienoic acids and the soluble epoxide hydrolase are determinants of pulmonary artery pressure and the acute hypoxic pulmonary vasoconstrictor response (2008), FASEB J., 22, 4306-4315.
[Li 2008] Li, J.; Carroll, M.A.; Chander, P.N.; Falck, J.R.; Sangras, B.; Stier, C.T. Soluble epoxide hydrolase inhibitor, AUDA, prevents early salt-sensitive hypertension (2008), Front. Biosci., 13, 3480-3487.
[EnayetAllah 2008] EnayetAllah, A.E.; Luria, A.; Luo, B.; Tsai, H.J.; Sura, P.; Hammock, B.D.; Grant, D.F. Opposite regulation of cholesterol levels by the phosphatase and hydrolase domains of soluble epoxide hydrolase (2008), J. Biol. Chem., 283, 36592-36598.
[Ulu 2008] Ulu, A.; Davis, B.B.; Tsai, H.J.; Kim, I.H.; Morisseau, C.; Inceoglu, B.; Fiehn, O.; Hammock, B.D.; Weiss, R.H. Soluble epoxide hydrolase inhibitors reduce the development of atherosclerosis in apolipoprotein e-knockout mouse model (2008), J. Cardiovasc. Pharmacol., 52, 314-323.
[Revermann 2009] Revermann, M.; Barbosa-Sicard, E.; Dony, E.; Schermuly, R.T.; Morisseau, C.; Geisslinger, G.; Fleming, I.; Hammock, B.D.; Brandes, R.P. Inhibition of the soluble epoxide hydrolase attenuates monocrotaline-induced pulmonary hypertension in rats (2009), J. Hypertens., 27, 322-331.
[Rawal 2009] Rawal, S.; Morisseau, C.; Hammock, B.D.; Shivachar, A.C. Differential subcellular distribution and colocalization of the microsomal and soluble epoxide hydrolases in cultured neonatal rat brain cortical astrocytes (2009), J. Neurosci. Res., 87, 218-227.
[Fife 2008] Fife, K.L.; Liu, Y.; Schmelzer, K.R.; Tsai, H.J.; Kim, I.H.; Morisseau, C.; Hammock, B.D.; Kroetz, D.L. Inhibition of soluble epoxide hydrolase does not protect against endotoxin-mediated hepatic inflammation (2008), J. Pharmacol. Exp. Ther., 327, 707-715.
[Monti 2008] Monti, J.; Fischer, J.; Paskas, S.; Heinig, M.; Schulz, H.; Goesele, C.; Heuser, A.; Fischer, R.; Schmidt, C.; Schirdewan, A.; Gross, V.; Hummel, O.; Maatz, H.; Patone, G.; Saar, K.; Vingron, M.; Weldon, S.M.; Lindpaintner, K.; Hammock, B.D.; Rohde, K.; Dietz, R.; Cook, S.A.; Schunck, W.H.; Luft, F.C.; Hub, H.u.b.n. Soluble epoxide hydrolase is a susceptibility factor for heart failure in a rat model of human disease (2008), Nat. Genet., 40, 529-537.
[Morisseau 2008] Morisseau, C.; Hammock, B.D. Gerry Brooks and epoxide hydrolases: four decades to a pharmaceutical (2008), Pest Manag. Sci., 64, 594-609.
[Shi 2008] Shi, D.H.; Xu, C.; Guo, B.X.; Wang, X.T.; Chen, Y.X.; Tan, R.X. Inhibition of soluble epoxide hydrolase by extracts derived from inflammation-treating Chinese medicinal herbs (2008), Phytother. Res., 22, 1264-1268.
[Inceoglu 2008] Inceoglu, B.; Jinks, S.L.; Ulu, A.; Hegedus, C.M.; Georgi, K.; Schmelzer, K.R.; Wagner, K.; Jones, P.D.; Morisseau, C.; Hammock, B.D. Soluble epoxide hydrolase and epoxyeicosatrienoic acids modulate two distinct analgesic pathways (2008), Proc. Natl. Acad. Sci. USA, 105, 18901-18906.
[Ai 2009] Ai, D.; Pang, W.; Li, N.; Xu, M.; Jones, P.D.; Yang, J.; Zhang, Y.; Chiamvimonvat, N.; Shyy, J.Y.; Hammock, B.D.; Zhu, Y. Soluble epoxide hydrolase plays an essential role in angiotensin II-induced cardiac hypertrophy (2009), Proc. Natl. Acad. Sci. USA, 106, 564-569.
[Gschwendtner 2008] Gschwendtner, A.; Ripke, S.; Freilinger, T.; Lichtner, P.; Mueller-Myhsok, B.; Wichmann, H.E.; Meitinger, T.; Dichgans, M. Genetic variation in soluble epoxide hydrolase (EPHX2) is associated with an increased risk of ischemic stroke in white Europeans (2008), Stroke, 39, 1593-1596.
[Lee 2008] Lee, S.H.; Lee, J.; Cha, R.; Park, M.H.; Ha, J.W.; Kim, S.; Kim, Y.S. Genetic variations in soluble epoxide hydrolase and graft function in kidney transplantation (2008), Transplant. Proc., 40, 1353-1356.
[Qiu 2011] Qiu, H.; Li, N.; Liu, J.Y.; Harris, T.R.; Hammock, B.D.; Chiamvimonvat, N. Soluble epoxide hydrolase inhibitors and heart failure (2011), Cardiovasc. Ther., 29, 99-111.
[Revermann 2010b] Revermann, M. Pharmacological inhibition of the soluble epoxide hydrolase-from mouse to man (2010), Curr. Opin. Pharmacol., 10, 173-178.
[Oguro 2009b] Oguro, A.; Fujita, N.; Imaoka, S. Regulation of soluble epoxide hydrolase (sEH) in mice with diabetes: high glucose suppresses sEH expression (2009), Drug Metab. Pharmacokinet., 24, 438-445.
[Tsai 2010] Tsai, H.J.; Hwang, S.H.; Morisseau, C.; Yang, J.; Jones, P.D.; Kasagami, T.; Kim, I.H.; Hammock, B.D. Pharmacokinetic screening of soluble epoxide hydrolase inhibitors in dogs (2010), Eur. J. Pharm. Sci., 40, 222-238.
[Falck 2009] Falck, J.; Kodela, R.; Manne, R.; Atcha, K.; Puli, N.; Dubasi, N.; Manthati, V.; Capdevila, J.; Yi, X.; Goldman, D.; Morisseau, C.; Hammock, B.; Campbell, W. 14,15-Epoxyeicosa-5,8,11-trienoic acid (14,15-EET) surrogates containing epoxide bioisosteres: Influence upon vascular relaxation and soluble epoxide hydrolase inhibition (2009), J. Med. Chem., 52, 5069-5075.
[Liu 2009b] Liu, J.Y.; Park, S.H.; Morisseau, C.; Hwang, S.H.; Hammock, B.D.; Weiss, R.H. Sorafenib has soluble epoxide hydrolase inhibitory activity, which contributes to its effect profile in vivo (2009), Mol. Cancer Ther., 8, 2193-2203.
[Nayeem 2010] Nayeem, M.A.; Zeldin, D.C.; Boegehold, M.A.; Morisseau, C.; Marowsky, A.; Ponnoth, D.S.; Roush, K.P.; Falck, J.R. Modulation by salt intake of the vascular response mediated through adenosine A(2A) receptor: role of CYP epoxygenase and soluble epoxide hydrolase (2010), Am. J. Physiol. Regul. Integr. Comp. Physiol., 299, R325-R333.
[Koeners 2011] Koeners, M.; Wesseling, S.; Ulu, A.; Sepúlveda, R.; Morisseau, C.; Braam, B.; Hammock, B.; Joles, J. Soluble epoxide hydrolase in the generation and maintenance of high blood pressure in spontaneously hypertensive rats (2011), Am. J. Physiol. Endocrinol. Metab., 300, 691-698.
[Zhang 2010] Zhang, D.; Ai, D.; Tanaka, H.; Hammock, B.D.; Zhu, Y. DNA methylation of the promoter of soluble epoxide hydrolase silences its expression by an SP-1-dependent mechanism (2010), Biochim. Biophys. Acta, 1799, 659-667.
[Cronin 2011] Cronin, A.; Decker, M.; Arand, M. Mammalian soluble epoxide hydrolase is identical to liver hepoxilin hydrolase (2011), J. Lipid Res., 52, 712-719.
[Kim 2011] Kim, I.H.; Park, Y.K.; Hammock, B.D.; Nishi, K. Structure-activity relationships of cycloalkylamide derivatives as inhibitors of the soluble epoxide hydrolase (2011), J. Med. Chem., 54, 1752-1761.
[Hwang 2011] Hwang, S.H.; Wagner, K.M.; Morisseau, C.; Liu, J.Y.; Dong, H.; Wecksler, A.T.; Hammock, B.D. Synthesis and structure-activity relationship studies of urea-containing pyrazoles as dual inhibitors of cyclooxygenase-2 and soluble epoxide hydrolase (2011), J. Med. Chem., 54, 3037-3050.
[Nayeem 2011] Nayeem, M.A.; Zeldin, D.C.; Boegehold, M.A.; Falck, J.R. Salt modulates vascular response through adenosine A(2A) receptor in eNOS-null mice: role of CYP450 epoxygenase and soluble epoxide hydrolase (2011), Mol. Cell. Biochem., 350, 101-111.
[De Taeye 2010] De Taeye, B.; Morisseau, C.; Coyle, J.; Covington, J.; Luria, A.; Yang, J.; Murphy, S.; Friedman, D.; Hammock, B.; Vaughan, D. Expression and regulation of soluble epoxide hydrolase in adipose tissue (2010), Obesity (Silver Spring), 18, 489-498.
[Qamar 2011] Qamar, W.; Khan, R.; Khan, A.Q.; Rehman, M.U.; Lateef, A.; Tahir, M.; Ali, F.; Sultana, S. Alleviation of lung injury by glycyrrhizic acid in benzo(a)pyrene exposed rats: Probable role of soluble epoxide hydrolase and thioredoxin reductase (2011), Toxicology, 291, 25-31.
[Sun 2014] Sun, D.; Cuevas, A.J.; Gotlinger, K.; Hwang, S.H.; Hammock, B.D.; Schwartzman, M.L.; Huang, A. Soluble epoxide hydrolase-dependent regulation of myogenic response and blood pressure (2014), Am. J. Physiol. Heart Circ. Physiol., 306, H1146-H1153.
[Wang 2013] Wang, Q.; Pang, W.; Cui, Z.; Shi, J.; Liu, Y.; Liu, B.; Zhou, Y.; Guan, Y.; Hammock, B.D.; Wang, Y.; Zhu, Y. Upregulation of soluble epoxide hydrolase in proximal tubular cells mediated proteinuria-induced renal damage (2013), Am. J. Physiol. Renal Physiol., 304, F168-F176.
[Gupta 2012] Gupta, N.C.; Davis, C.M.; Nelson, J.W.; Young, J.M.; Alkayed, N.J. Soluble epoxide hydrolase: sex differences and role in endothelial cell survival (2012), Arterioscler. Thromb. Vasc. Biol., 32, 1936-1942.
[Purba 2014] Purba, E.R.; Oguro, A.; Imaoka, S. Isolation and characterization of Xenopus soluble epoxide hydrolase (2014), Biochim. Biophys. Acta, 1841, 954-962.
[Thalji 2013] Thalji, R.K.; McAtee, J.J.; Belyanskaya, S.; Brandt, M.; Brown, G.D.; Costell, M.H.; Ding, Y.; Dodson, J.W.; Eisennagel, S.H.; Fries, R.E.; Gross, J.W.; Harpel, M.R.; Holt, D.A.; Israel, D.I.; Jolivette, L.J.; Krosky, D.; Li, H.; Lu, Q.; Mandichak, T.; Roethke, T.; Schnackenberg, C.G.; Schwartz, B.; Shewchuk, L.M. Discovery of 1-(1,3,5-triazin-2-yl)piperidine-4-carboxamides as inhibitors of soluble epoxide hydrolase (2013), Bioorg. Med. Chem. Lett., 23, 3584-3588.
[Pecic 2013] Pecic, S.; Pakhomova, S.; Newcomer, M.E.; Morisseau, C.; Hammock, B.D.; Zhu, Z.; Rinderspacher, A.; Deng, S.X. Synthesis and structure-activity relationship of piperidine-derived non-urea soluble epoxide hydrolase inhibitors (2013), Bioorg. Med. Chem. Lett., 23, 417-421.
[Burmistrov 2014] Burmistrov, V.; Morisseau, C.; Lee, K.S.; Shihadih, D.S.; Harris, T.R.; Butov, G.M.; Hammock, B.D. Symmetric adamantyl-diureas as soluble epoxide hydrolase inhibitors (2014), Bioorg. Med. Chem. Lett., 24, 2193-2197.
[Shihadih 2015] Shihadih, D.S.; Harris, T.R.; Yang, J.; Merzlikin, O.; Lee, K.S.; Hammock, B.D.; Morisseau, C. Identification of potent inhibitors of the chicken soluble epoxide hydrolase (2015), Bioorg. Med. Chem. Lett., 25, 276-279.
[Hung 2015] Hung, Y.W.; Hung, S.W.; Wu, Y.C.; Wong, L.K.; Lai, M.T.; Shih, Y.H.; Lee, T.S.; Lin, Y.Y. Soluble epoxide hydrolase activity regulates inflammatory responses and seizure generation in two mouse models of temporal lobe epilepsy (2015), Brain Behav. Immun., 43, 118-129.
[Chen 2014] Chen, H.; Zhang, Y.; Ye, C.; Feng, T.T.; Han, J.G. Insight into the binding modes and inhibition mechanisms of adamantyl-based 1,3-disubstituted urea inhibitors in the active site of the human soluble epoxide hydrolase (2014), J. Biomol. Struct. Dyn., 32, 1231-1247.
[la Buscato 2012] la Buscato, E.; Bloecher, R.; Lamers, C.; Klingler, F.M.; Hahn, S.; Steinhilber, D.; Schubert-Zsilavecz, M.; Proschak, E. Design and synthesis of dual modulators of soluble epoxide hydrolase and peroxisome proliferator-activated receptors (2012), J. Med. Chem., 55, 10771-10775.
[Lee 2014] Lee, K.S.; Liu, J.Y.; Wagner, K.M.; Pakhomova, S.; Dong, H.; Morisseau, C.; Fu, S.H.; Yang, J.; Wang, P.; Ulu, A.; Mate, C.A.; Nguyen, L.V.; Hwang, S.H.; Edin, M.L.; Mara, A.A.; Wulff, H.; Newcomer, M.E.; Zeldin, D.C.; Hammock, B.D. Optimized inhibitors of soluble epoxide hydrolase improve in vitro target residence time and in vivo efficacy (2014), J. Med. Chem., 57, 7016-7030.
[Lee 2012] Lee, J.P.; Yang, S.H.; Lee, H.Y.; Kim, B.; Cho, J.Y.; Paik, J.H.; Oh, Y.J.; Kim, D.K.; Lim, C.S.; Kim, Y.S. Soluble epoxide hydrolase activity determines the severity of ischemia-reperfusion injury in kidney (2012), PLoS ONE, 7, e37075.
[Zhang 2013] Zhang, W.; Davis, C.M.; Edin, M.L.; Lee, C.R.; Zeldin, D.C.; Alkayed, N.J. Role of endothelial soluble epoxide hydrolase in cerebrovascular function and ischemic injury (2013), PLoS ONE, 8, e61244.
[Froemel 2012] Froemel, T.; Jungblut, B.; Hu, J.; Trouvain, C.; Barbosa-Sicard, E.; Popp, R.; Liebner, S.; Dimmeler, S.; Hammock, B.D.; Fleming, I. Soluble epoxide hydrolase regulates hematopoietic progenitor cell function via generation of fatty acid diols (2012), Proc. Natl. Acad. Sci. USA, 109, 9995-10000.
[Woo 2012b] Woo, M.H.;Kim, H.S.; Lee, E.Y. Development and characterization of recombinant whole cells expressing the soluble epoxide hydrolase of Danio rerio and its variant for enantioselective resolution of racemic styrene oxides (2012), J. Ind. Eng. Chem., 18, 384-391 .